Glyoxylate and dicarboxylate metabolism in Komagataella pastoris
Subsystem of Irani2015 - Genome-scale metabolic model of P.pastoris N-glycosylation (BioModels BIOMD0000001096), a genome-scale metabolic model of Komagataella pastoris. It holds 6 reactions and 4 genes.

1. (S)-malate:NAD+ oxidoreductase
   Oxaloacetate_C4H4O5 + NADH_C21H29N7O14P2 + H+_H → (S)-Malate_C4H6O5 + NAD+_C21H27N7O14P2  (peroxisome)
   Genes: PAS_chr4_0815

2. Formate:NAD+ oxidoreductase
   NAD+_C21H27N7O14P2 + Formate_CH2O2 → NADH_C21H29N7O14P2 + H+_H + CO2_CO2  (cytosol)
   Genes: (PAS_chr3_0932) or (PAS_chr4_0593)

3. glycolaldehyde:NAD+ oxidoreductase
   H2O_H2O + NAD+_C21H27N7O14P2 + Glycolaldehyde_C2H4O2 → NADH_C21H29N7O14P2 + H+_H + Glycolate_C2H4O3  (cytosol)

4. Glycolate:oxygen 2-oxidoreductase
   Glycolate_C2H4O3 + Oxygen_O2 → Glyoxylate_C2H2O3 + H2O2_H2O2  (cytosol)

5. isocitrate glyoxylate-lyase (succinate-forming)
   Isocitrate_C6H8O7 → Glyoxylate_C2H2O3 + Succinate_C4H6O4  (peroxisome)
   Genes: PAS_chr1-4_0338

6. isocitrate glyoxylate-lyase (succinate-forming)
   Isocitrate_C6H8O7 → Glyoxylate_C2H2O3 + Succinate_C4H6O4  (cytosol)
   Genes: PAS_chr1-4_0338

Genes: PAS_chr4_0815, PAS_chr3_0932, PAS_chr4_0593, PAS_chr1-4_0338